# Axin-beta-catenin complex

Organism: Rattus norvegicus
Source: CORUM
Cell line: COS cells
Purification: anti tag coimmunoprecipitation; pull down; two hybrid
Reference: PMID 9482734

Residues 298-506 of rAxin are sufficient and necessary to form a complex with b-catenin.

Subunits (2):
- Ctnnb1 (catenin beta 1): Catenin beta-1
- Axin1 (axin 1): Axin-1

Functions: Wnt signaling pathway
